Organism: Drosophila melanogaster
Source: DroID transcription factor to gene interactions

Targets from REDfly-18-JAN-11 (5):
- bs (blistered)
- ct (cut)
- kni (knirps)
- salm (spalt major)
- vg (vestigial)

Transcription factor: sd (scalloped)
